Cfdp1 (MGI:MGI:1344403)
Organism: Mus musculus
Type: Gene Ontology causal activity model

Annotated activities:
- Cfdp1 acts causally upstream of or within regulation of cell population proliferation [direct assay: PMID 12153613]
- Cfdp1 acts causally upstream of or within negative regulation of fibroblast apoptotic process [direct assay: PMID 12153613]
- Cfdp1 acts causally upstream of or within cell adhesion [direct assay: PMID 12153613]
- Cfdp1 acts causally upstream of or within regulation of cell shape [direct assay: PMID 12153613]
Other statements:
- Cfdp1 (located in basement membrane) [author statement supported by traceable reference: PMID 12153613]